ModelSEED biochemistry: EC 3.4.22

29 reactions.

H2O + S-Farnesyl protein <=> Peptide + Protein C-terminal S-farnesyl-L-cysteine
  CAAX protease, rxn16686; EC 3.4.22.-, 3.4.24.84; KEGG R09845; not balanced as written (MI:C:-2/H:-2/N:-1/O:-1/R:-1)
H2O + kiwellin <=> kissper + kith
  Actinidia anionic protease, rxn18120; EC 3.4.22.14; MetaCyc 3.4.22.14-RXN; also called actinidain; actinidin; proteinase A2 of Actinidia chinensis; not balanced as written (CPDFORMERROR)
H2O + larger-subunit-of-tyrosine-aminotransfer <=> Smaller-Subunit-Tyrosine-Aminotransfer
  cathepsin T, rxn18122; EC 3.4.22.24; MetaCyc 3.4.22.24-RXN; not balanced as written (CPDFORMERROR)
H2O + Peptide-with-internal-glycine <=> N-Terminal amino acid + Peptide-with-C-terminal-Glycine
  unnamed reaction, rxn41944; EC 3.4.22.25; MetaCyc 3.4.22.25-RXN
H2O + poliovirus-polyprotein <=> Poliovirus-Polyprotein-Fragments
  picornain 3C, rxn18124; EC 3.4.22.28; MetaCyc 3.4.22.28-RXN; also called 3C protease; 3C proteinase; coxsackievirus 3C proteinase; cysteine proteinase 3C; not balanced as written (CPDFORMERROR)
H2O + picornavirus-polyprotein <=> Picornavirus-Polyprotein-Fragments
  Y-G proteinase 2A, rxn18125; EC 3.4.22.29; MetaCyc 3.4.22.29-RXN; also called 2A protease; 2A proteinase; picornain 2A; picornaviral 2A proteinase; not balanced as written (CPDFORMERROR)
H2O + pro-interleukin-1beta <=> Mature-1L-1beta
  precursor proteinase, rxn18126; EC 3.4.22.36; MetaCyc 3.4.22.36-RXN; also called ICE; caspase-1; convertase; interleukin 1 converting enzyme; not balanced as written (CPDFORMERROR)
H2O + Bleomycins <=> Deamido-bleomycins
  bleomycin hydrolase, rxn18127; EC 3.4.22.40; MetaCyc 3.4.22.40-RXN; also called aminopeptidase C (Lactococcus lactis) [4]; not balanced as written (MI:H:-4/N:-1|CI:-1)
H2O + helper-component-proteinease <=> Cleaved-Helper-Comp-Proteinease + Peptides
  helper-component proteinase, rxn18128; EC 3.4.22.45; MetaCyc 3.4.22.45-RXN; also called HC-Pro; not balanced as written (CPDFORMERROR)
H2O + helper-component-proteinease <=> Cleaved-Helper-Comp-Proteinease + Peptides-holder
  unnamed reaction, rxn44966; EC 3.4.22.45; MetaCyc 3.4.22.45-RXN; not balanced as written (CPDFORMERROR)
H2O + Peptide-containing-Lysine <=> N-Terminal amino acid + Peptide-with-C-terminal-Lysine
  unnamed reaction, rxn46679; EC 3.4.22.47; MetaCyc 3.4.22.47-RXN
RAD21-Cohesin-Subunits <=> 2 Peptides
  separase, rxn22055; EC 3.4.22.49; MetaCyc RXN-11693; also called separin; not balanced as written (CPDFORMERROR)
H2O + RAD21-Cohesin-Subunits <=> 2 Peptides-holder
  unnamed reaction, rxn45300; EC 3.4.22.49; MetaCyc RXN-11693; not balanced as written (CPDFORMERROR)
H+ <=> Peptides
  m-calpain, rxn18129; EC 3.4.22.53; MetaCyc 3.4.22.52-RXN, 3.4.22.53-RXN; also called calcium-activated neutral protease II; calpain-2; milli-calpain; not balanced as written (MI:H:-1/R:1|CI:-1)
H2O + Caspase-6-Substrates <=> H+ + Peptides-holder + Peptide-with-C-terminal-Aspartate
  unnamed reaction, rxn42516; EC 3.4.22.59; MetaCyc 3.4.22.59-RXN
H2O + Caspase-7-Substrates <=> H+ + Peptides-holder + Peptide-with-C-terminal-Aspartate
  unnamed reaction, rxn46606; EC 3.4.22.60; MetaCyc 3.4.22.60-RXN
H2O + Caspase-8-Substrates <=> H+ + Peptides-holder + Peptide-with-C-terminal-Aspartate
  unnamed reaction, rxn42514; EC 3.4.22.61; MetaCyc 3.4.22.61-RXN
H2O + Pep-Ile-or-Leu-or-Val-Phe-Gly-His-Asp <=> Peptide-with-N-terminal-Aspartate + Pep-Ile-or-Leu-or-Val-Phe-Gly-His
  unnamed reaction, rxn48394; EC 3.4.22.64; MetaCyc RXN-16316
Norovirus-ORF1 <=> 3C-like-protease + NTPase + Protein-p22 + Protein-p48 + RNA-directed-RNA-polymerase
  Southampton virus processing peptidase, rxn18130; EC 3.4.22.66; MetaCyc 3.4.22.66-RXN; also called Camberwell virus processing peptidase; Chiba virus processing peptidase; Norwalk virus processing peptidase; Southampton virus; not balanced as written (CPDFORMERROR)
H2O + Norovirus-ORF1 <=> 3C-like-protease + NTPase + Protein-p22 + Protein-p48 + RNA-directed-RNA-polymerase
  unnamed reaction, rxn46562; EC 3.4.22.66; MetaCyc 3.4.22.66-RXN; not balanced as written (CPDFORMERROR)
SUMO-propeptides <=> SUMO-peptides
  Ulp1 peptidase, rxn18131; EC 3.4.22.68; MetaCyc 3.4.22.68-RXN; also called Smt3-protein conjugate proteinase; Ubl-specific protease 1; Ulp1; Ulp1 endopeptidase; not balanced as written (CPDFORMERROR)
H2O + SUMO-propeptides <=> SUMO-peptides
  unnamed reaction, rxn46473; EC 3.4.22.68; MetaCyc 3.4.22.68-RXN; not balanced as written (CPDFORMERROR)
Protein-with-sequence-TSAVLQSGFRK-NH2 <=> Protein-with-sequence-SGFRK-NH2 + Protein-with-sequence-TSAVLQ
  severe acute respiratory syndrome coronavirus main protease, rxn21428; EC 3.4.22.69; MetaCyc RXN-11138; also called 3C-like protease; 3cLpro; Mpro; SARS 3C-like protease; not balanced as written (CPDFORMERROR)
Protein-with-sequence-SGVTFQGKFKK <=> Protein-with-sequence-GKFKK + Protein-with-sequence-SGVFTQ
  severe acute respiratory syndrome coronavirus main protease, rxn21433; EC 3.4.22.69; MetaCyc RXN-11144; also called 3C-like protease; 3cLpro; Mpro; SARS 3C-like protease; not balanced as written (CPDFORMERROR)
H2O + Protein-with-sequence-SGVTFQGKFKK <=> Protein-with-sequence-GKFKK + Protein-with-sequence-SGVFTQ
  unnamed reaction, rxn44050; EC 3.4.22.69; MetaCyc RXN-11144; not balanced as written (CPDFORMERROR)
CPD-12106 + Protein-with-LPXTG-motif <=> Glycine + CPD-12107
  sortase A, rxn21435; EC 3.4.22.70; MetaCyc RXN-11146; also called SrtA; SrtA protein; SrtA sortase; not balanced as written (CPDFORMERROR)
H2O + CPD-12106 + Protein-with-LPXTG-motif <=> CPD-12107 + Protein-With-N-Terminal-Gly
  unnamed reaction, rxn47396; EC 3.4.22.70; MetaCyc RXN-11146; not balanced as written (CPDFORMERROR)
CPD-12106 + Protein-with-NXTN-motif <=> Glycine + CPD-12109
  sortase B, rxn21437; EC 3.4.22.71; MetaCyc RXN-11148; also called SrtB; not balanced as written (CPDFORMERROR)
H2O + CPD-12106 + Protein-with-NXTN-motif <=> CPD-12109 + Protein-With-N-Terminal-Asn
  unnamed reaction, rxn42861; EC 3.4.22.71; MetaCyc RXN-11148; not balanced as written (CPDFORMERROR)